# (Glc)1 (GlcN)1
KEGG glycan G09717

[Properties]
* Mass: 341.3
* Composition: (Glc)1 (GlcN)1

[Cross-references]
* CCSD
* GlyTouCan: G95822XX
* JCGGDB: JCGG-STR014909
